Pathway: NAD(+) biosynthesis
Organism: Tropheryma whipplei (strain Twist) (Whipple's bacillus)

Class: Cofactor biosynthesis

Sub-pathway: deamido-NAD(+) from nicotinate D-ribonucleotide
Step 1 of 1: Probable nicotinate-nucleotide adenylyltransferase, gene nadD (TWT_469), UniProt Q83G58, EC 2.7.7.18
  nicotinate beta-D-ribonucleotide + ATP + H(+) = deamido-NAD(+) + diphosphate [RHEA:22860]
  Evidence for the pathway: by sequence model

Sub-pathway: NAD(+) from deamido-NAD(+) (ammonia route)
Step 1 of 1: NH(3)-dependent NAD(+) synthetase, gene nadE (TWT_405), UniProt Q83GA8, EC 6.3.1.5
  deamido-NAD(+) + NH4(+) + ATP = AMP + diphosphate + NAD(+) + H(+) [RHEA:21188]
  Evidence for the pathway: by sequence model
